Pathway figure: Cell type-specific outcomes of KSHV interactions with CD36 and CD147 signaling pathways
Paper: Dangerous liaisons: molecular basis for a syndemic relationship between Kaposi’s sarcoma and P. falciparum malaria. Katelyn L. Conant, et al. Front Microbiol. 2013;4:35. PMC3594938, FIGURE 5
Candidate Homo sapiens genes, from OCR of the figure and alias matching: CD36, FYN, LYN, MTOR

Caption: Cell type-specific outcomes of KSHV interactions with CD36 and CD147 signaling pathways. (A) In melanoma-derived cells (Mel1700), KSHV upregulates both CD36 (and its ligand, TSP-1) and CD147 (as shown in Figure ). Binding of the PfEMP-1 CIDR1α-derived peptide, MC179, to virus-upregulated CD36 prevents Akt phosphorylation while inducing RTA-dependent KSHV reactivation via the MAPK/p38 pathway. Remarkably, structural mimics of MC179, such as the helical heptad repeat (HR) regions derived from KSHV glycoprotein B (gB), can, like MC179, also induce virus reactivation in a CD36-dependent manner (as shown in Figure ). (B) In lymphatic (LEC) and other endothelial cells such as mixed tolemerase-immortalized dermal microvascular and brain endothelial cells (tDMB), KSHV upregulates CD147 but unlike in Melanoma cells, the virus downregulates both CD36 and its angiostatic ligand, TSP-1; in vivo, these effects are likely to promote angiogenesis, invasion, and tumor metastasis. (C) As a key receptor for the merozoite invasion antigen, PfRh5, KSHV-induced upregulation of CD147 on the surface of infected endothelial cells increases the frequency of contacts between merozoite-bound or soluble PfRh5 and blood or dermal microvascular endothelial surfaces, resulting in induction of CD147-mediated signals that could alter the microenvironment and cause pathologic outcomes in a variety of physiological sites in the co-infected host.
